# RegIIIγ (RegIIIγ)
Organism: Homo sapiens
Source: TCDB, family

Members (7):
CD69, CLEC12A, CLEC4M, KLRC4, KLRK1, REG1A, REG3A